Organism: Arabidopsis thaliana
Source: GreenCells
Tissue: shoot apex

Markers from single-cell data (lncRNA) (18):
- STRG.12999
- ATHA_LNC000288
- AT3G06355 (ncRNA)
- STRG.12935
- STRG.3265
- STRG.10968
- EL0204
- STRG.10384
- STRG.6433
- STRG.15670
- STRG.5095
- ATHA_LNC000622
- ATHA_LNC000143
- STRG.2972
- ATHA_LNC000532
- AT3G06325 (ncRNA)
- STRG.5933
- ATHA_LNC000234

Cell type: Mesophyll  cells, shoot apex
